Relations of Homo sapiens trans-3-hydroxycotinine in HumanCyc, through Pathway Commons
These relations were computed from reaction records, so a cited paper may support only one of the underlying steps.

trans-3-hydroxycotinine is produced from (-)-cotinine [PMID 2362266, 3557628, 13872096].
trans-3-hydroxycotinine is used to produce UDP(3-) [PMID 1352209, 2249376, 8301571, 14680362].
trans-3-hydroxycotinine reacts with UDP-alpha-D-glucuronate(3-) [PMID 1352209, 2249376, 8301571, 14680362].